FRAS1-related extracellular matrix protein 3 (gene FREM3, UniProt P0C091, HMDBP07693, locus 4q31.21)

Organism: Homo sapiens
Location: Secreted; extracellular space; extracellular matrix
General function: Involved in cell communication
Specific function: Extracellular matrix protein which may play a role in cell adhesion
Domains: Calx-beta (PF03160)

Associated metabolites
Calcium

Gene Ontology
Component: cell part; membrane part; intrinsic to membrane; integral to membrane
Process: cellular process; cell communication

References
PMID 15815621, PMID 15345741